Octreotide
Mus musculus, Comparative Toxicogenomics Database, MeSH D015282

Interactions in context:
- Octreotide inhibits the reaction [[[Oxygen deficiency co-treated with Blood Glucose deficiency] co-treated with [Oxygen co-treated with Blood Glucose]] results in decreased expression of BECN1 protein] (PMID 35307376)
- SNHG12 mRNA promotes the reaction [Octreotide inhibits the reaction [[[Oxygen deficiency co-treated with Blood Glucose deficiency] co-treated with [Oxygen co-treated with Blood Glucose]] results in decreased expression of BECN1 mRNA]] (PMID 35307376)
- Octreotide inhibits the reaction [[[Oxygen deficiency co-treated with Blood Glucose deficiency] co-treated with [Oxygen co-treated with Blood Glucose]] results in increased cleavage of CASP3 protein] (PMID 35307376)
- SNHG12 mRNA promotes the reaction [Octreotide inhibits the reaction [[[Oxygen deficiency co-treated with Blood Glucose deficiency] co-treated with [Oxygen co-treated with Blood Glucose]] results in increased cleavage of CASP3 protein]] (PMID 35307376)
- NOG protein inhibits the reaction [Octreotide inhibits the reaction [FSHB protein results in increased expression of CYP11A1 mRNA]] (PMID 23137853)
- NOG protein inhibits the reaction [Octreotide inhibits the reaction [FSHB protein results in increased abundance of Cyclic AMP]] (PMID 23137853)
- NOG protein inhibits the reaction [Octreotide inhibits the reaction [FSHB protein results in increased abundance of Progesterone]] (PMID 23137853)
- NOG protein inhibits the reaction [Octreotide inhibits the reaction [FSHB protein results in increased expression of HSD3B2 mRNA]] (PMID 23137853)
- NOG protein inhibits the reaction [Octreotide inhibits the reaction [FSHB protein results in increased expression of STAR mRNA]] (PMID 23137853)
- Octreotide affects the reaction [SSTR1 protein affects the reaction [[Nitrogen co-treated with Iodoacetic Acid] results in increased expression of GRK1 mRNA]] (PMID 18624922)
- Octreotide inhibits the reaction [[Nitrogen co-treated with Iodoacetic Acid] results in increased expression of GRK1 mRNA] (PMID 18624922)
- Octreotide inhibits the reaction [[[Oxygen deficiency co-treated with Blood Glucose deficiency] co-treated with [Oxygen co-treated with Blood Glucose]] results in decreased expression of MAP1LC3B protein] (PMID 35307376)
- SIRT1 promotes the reaction [SNHG12 mRNA promotes the reaction [Octreotide inhibits the reaction [[[Oxygen deficiency co-treated with Blood Glucose deficiency] co-treated with [Oxygen co-treated with Blood Glucose]] results in decreased expression of MAP1LC3B protein]]] (PMID 35307376)
- SNHG12 mRNA promotes the reaction [Octreotide inhibits the reaction [[[Oxygen deficiency co-treated with Blood Glucose deficiency] co-treated with [Oxygen co-treated with Blood Glucose]] results in decreased expression of MAP1LC3B protein]] (PMID 35307376)
- YAP1 promotes the reaction [SNHG12 mRNA promotes the reaction [Octreotide inhibits the reaction [[[Oxygen deficiency co-treated with Blood Glucose deficiency] co-treated with [Oxygen co-treated with Blood Glucose]] results in decreased expression of MAP1LC3B protein]]] (PMID 35307376)
- Octreotide inhibits the reaction [[Nitrogen co-treated with Iodoacetic Acid] results in increased expression of RGS1 mRNA] (PMID 18624922)
- Octreotide inhibits the reaction [[[Oxygen deficiency co-treated with Blood Glucose deficiency] co-treated with [Oxygen co-treated with Blood Glucose]] results in decreased expression of SIRT1 mRNA] (PMID 35307376)
- SIRT1 promotes the reaction [SNHG12 mRNA results in increased susceptibility to Octreotide] (PMID 35307376)
- SNHG12 mRNA promotes the reaction [Octreotide inhibits the reaction [[[Oxygen deficiency co-treated with Blood Glucose deficiency] co-treated with [Oxygen co-treated with Blood Glucose]] results in decreased expression of SIRT1 mRNA]] (PMID 35307376)
- Octreotide inhibits the reaction [[[Oxygen deficiency co-treated with Blood Glucose deficiency] co-treated with [Oxygen co-treated with Blood Glucose]] results in decreased expression of SNHG12 mRNA] (PMID 35307376)
- SNHG12 mRNA promotes the reaction [Octreotide inhibits the reaction [[[Oxygen deficiency co-treated with Blood Glucose deficiency] co-treated with [Oxygen co-treated with Blood Glucose]] results in decreased expression of SQSTM1 mRNA]] (PMID 35307376)
- SNHG12 mRNA promotes the reaction [Octreotide inhibits the reaction [[[Oxygen deficiency co-treated with Blood Glucose deficiency] co-treated with [Oxygen co-treated with Blood Glucose]] results in decreased expression of TAF15 mRNA]] (PMID 35307376)
- SNHG12 mRNA promotes the reaction [Octreotide inhibits the reaction [[[Oxygen deficiency co-treated with Blood Glucose deficiency] co-treated with [Oxygen co-treated with Blood Glucose]] results in decreased expression of YAP1 mRNA]] (PMID 35307376)
- SNHG12 mRNA results in increased susceptibility to Octreotide (PMID 35307376)
- YAP1 promotes the reaction [SNHG12 mRNA results in increased susceptibility to Octreotide] (PMID 35307376)
- Octreotide inhibits the reaction [[[Oxygen deficiency co-treated with Blood Glucose deficiency] co-treated with [Oxygen co-treated with Blood Glucose]] results in decreased expression of SQSTM1 protein] (PMID 35307376)
- SSTR2 protein affects the susceptibility to Octreotide (PMID 17363388)
- Octreotide inhibits the reaction [[[Oxygen deficiency co-treated with Blood Glucose deficiency] co-treated with [Oxygen co-treated with Blood Glucose]] results in decreased expression of TAF15 mRNA] (PMID 35307376)
- Octreotide inhibits the reaction [[[Oxygen deficiency co-treated with Blood Glucose deficiency] co-treated with [Oxygen co-treated with Blood Glucose]] results in increased secretion of TNF protein] (PMID 35307376)
- Octreotide inhibits the reaction [[[Oxygen deficiency co-treated with Blood Glucose deficiency] co-treated with [Oxygen co-treated with Blood Glucose]] results in decreased expression of YAP1 mRNA] (PMID 35307376)

Effects on cell and tissue processes:
- Octreotide inhibits the reaction [[Nitrogen co-treated with Iodoacetic Acid] results in increased cell death], in Retina (PMID 18624922)
- Octreotide inhibits the reaction [[[Oxygen deficiency co-treated with Blood Glucose deficiency] co-treated with [Oxygen co-treated with Blood Glucose]] results in increased negative regulation of autophagy], in Liver (PMID 35307376)
- SNHG12 mRNA promotes the reaction [Octreotide inhibits the reaction [[[Oxygen deficiency co-treated with Blood Glucose deficiency] co-treated with [Oxygen co-treated with Blood Glucose]] results in increased negative regulation of autophagy]], in Liver (PMID 35307376)
- Octreotide inhibits the reaction [[[Oxygen deficiency co-treated with Blood Glucose deficiency] co-treated with [Oxygen co-treated with Blood Glucose]] results in increased positive regulation of apoptotic process], in Liver (PMID 35307376)
- SNHG12 mRNA promotes the reaction [Octreotide inhibits the reaction [[[Oxygen deficiency co-treated with Blood Glucose deficiency] co-treated with [Oxygen co-treated with Blood Glucose]] results in increased positive regulation of apoptotic process]], in Liver (PMID 35307376)
- Octreotide inhibits the reaction [[[Oxygen deficiency co-treated with Blood Glucose deficiency] co-treated with [Oxygen co-treated with Blood Glucose]] results in decreased protein lipidation involved in autophagosome assembly], in Liver (PMID 35307376)
- SNHG12 mRNA promotes the reaction [Octreotide inhibits the reaction [[[Oxygen deficiency co-treated with Blood Glucose deficiency] co-treated with [Oxygen co-treated with Blood Glucose]] results in decreased protein lipidation involved in autophagosome assembly]], in Liver (PMID 35307376)
